# Peptidase T (gene PEPT, UniProt C0M8H1, HMDBP14584); also called Aminotripeptidase, Tripeptide aminopeptidase, Tripeptidase

Organism: Streptococcus equi subsp. equi 4047
EC: 3.4.11.4
Specific function: Cleaves the N-terminal amino acid of tripeptides.
Domains: Peptidase_M20 (PF01546), M20_dimer (PF07687)

## Associated metabolites
Tripeptide

## Gene Ontology
Biological process: peptide catabolic process
Cellular component: cytoplasm
Molecular function: metallopeptidase activity; zinc ion binding; tripeptide aminopeptidase activity

## References
PMID 19325880